One carbon pool by folate in an organism that the file does not name
Subsystem of OptFlux repository model iCyn731, a genome-scale metabolic model of an organism that the file does not name. It holds 8 reactions and 7 genes.
The model file names no subsystems; reactions are grouped by the subsystem or pathway that their identifiers have in BiGG, VMH, KEGG or MetaCyc, so a group may be only a fragment of its pathway.

- NADP + 5-10-Methylenetetrahydrofolate <-> NADPH + 5-10-Methenyltetrahydrofolate in the cytosol. 5,10-methylenetetrahydrofolate:NADP+ oxidoreductase (EC 1.5.1.5), encoded by Cyan7425_0973.
- H2O + 5-10-Methenyltetrahydrofolate <-> H+ + 10-Formyltetrahydrofolate in the cytosol. 5,10-Methenyltetrahydrofolate 5-hydrolase(decyclizing) (EC 3.5.4.9), encoded by Cyan7425_0973.
- L-Methionyl-tRNA + 10-Formyltetrahydrofolate -> H+ + Tetrahydrofolate + N-Formylmethionyl-tRNA in the cytosol. 10-Formyltetrahydrofolate:L-methionyl-tRNA N-formyltransferase (EC 2.1.2.9), encoded by Cyan7425_3948.
- NADP + Tetrahydrofolate <-> H+ + NADPH + Dihydrofolate in the cytosol. 5,6,7,8-Tetrahydrofolate:NADP+ oxidoreductase (EC 1.5.1.3), encoded by Cyan7425_4407.
- H2O + 5-10-Methenyltetrahydrofolate -> H+ + 5-Formyltetrahydrofolate in the cytosol. S-Aminomethyldihydrolipoylprotein:(6S)-tetrahydrofolate (EC 2.1.2.10), encoded by Cyan7425_2547 or Cyan7425_2037.
- ATP + 5-Formyltetrahydrofolate -> ADP + Phosphate + 5-10-Methenyltetrahydrofolate in the cytosol. 5-Formyltetrahydrofolate cyclo-ligase (ADP-forming) (EC 6.3.3.2), encoded by Cyan7425_3551.
- 2 H+ + NADPH + 5-10-Methylenetetrahydrofolate -> NADP + 5-Methyltetrahydrofolate in the cytosol. 5-methyltetrahydrofolate:NADP+ oxidoreductase (EC 1.7.99.5), encoded by Cyan7425_1687.
- NADH + 2 H+ + 5-10-Methylenetetrahydrofolate -> NAD + 5-Methyltetrahydrofolate in the cytosol. 5-methyltetrahydrofolate:NAD+ oxidoreductase (EC 1.5.1.20), encoded by Cyan7425_1687.